Organism: Homo sapiens
EC: 2.7.7.15

Reactions catalysed
Phosphorylcholine => CDP-Choline

Function
Controls phosphatidylcholine synthesis.

Enzyme or complex: Choline-phosphate cytidylyltransferase A (PCYT1A, UniProt P49585)